Curated chemical-gene interactions, Comparative Toxicogenomics Database
Organism: Homo sapiens

The compound results in increased expression of mRNA:
- ACADL, CD36, FABP3, GPX1, GPX4, NQO1 (PMID 24597798)

The compound results in increased expression of protein:
- PON1 (PMID 14767865)
- TXNRD2 (PMID 24597798)

The compound results in increased activity of protein:
- PPARG (PMID 24597798)

Effects on cell and tissue processes:
- the compound results in increased glutathione biosynthetic process, in Heart Atria, Myocardium (PMID 24597798)
- [the compound co-treated with Auranofin] results in increased hydrogen peroxide biosynthetic process, in Heart Atria, Myocardium (PMID 24597798)
- the compound results in decreased monoamine oxidase activity, in Heart Atria, Myocardium (PMID 24597798)

Compound: Omacor (MeSH C405603)
